chitin degradation locus of Haloferax mediterranei (PUL0269)

Experimentally studied polysaccharide utilization locus (dbCAN-PUL).
Substrate: chitin
Direction: degradation
Organism: Haloferax mediterranei
Genome: NC_017943.1, 25887-44810
Loci: HFX_RS15565-HFX_RS15635 (HFX_5025-5039)
Evidence: RT-PCR
PMID: 23674154
CAZyme families: CBM5,CBM5|GH18,CE14,GH3
Paper: Characterization of genes for chitin catabolism in Haloferax mediterranei. 23674154, Appl Microbiol Biotechnol. 2014 Feb;98(3):1185-94. doi: 10.1007/s00253-013-4969-8. Epub 2013 May 15.

Chitin is the second most abundant natural polysaccharide after cellulose. But degradation of chitin has never been reported in haloarchaea. In this study, we revealed that Haloferax mediterranei, a metabolically versatile haloarchaeon, could utilize colloidal or powdered chitin for growth and poly(3-hydroxybutyrate-co-3-hydroxyvalerate) (PHBV) accumulation, and the gene cluster (HFX_5025-5039) for the chitin catabolism pathway was experimentally identified. First, reverse transcription polymerase chain reaction results showed that the expression of the genes encoding the four putative chitinases (ChiAHme, ChiBHme, ChiCHme, and ChiDHme, HFX_5036-5039), the LmbE-like deacetylase (DacHme, HFX_5027), and the glycosidase (GlyAHme, HFX_5029) was induced by colloidal or powdered chitin, and chiA Hme, chiB Hme, and chiC Hme were cotranscribed. Knockout of chiABC Hme or chiD Hme had a significant effect on cell growth and PHBV production when chitin was used as the sole carbon source, and the chiABCD Hme knockout mutant lost the capability to utilize chitin. Knockout of dac Hme or glyA Hme also decreased PHBV accumulation on chitin. These results suggested that ChiABCDHme, DacHme, and GlyAHme were indeed involved in chitin degradation in H. mediterranei. Additionally, the chitinase assay showed that each chitinase possessed hydrolytic activity toward colloidal or powdered chitin, and the major product of colloidal chitin hydrolysis by ChiABCDHme was diacetylchitobiose, which was likely further degraded to monosaccharides by DacHme, GlyAHme, and other related enzymes for both cell growth and PHBV biosynthesis. Taken together, this study revealed the genes and enzymes involved in chitin catabolism in haloarchaea for the first time and indicated the potential of H. mediterranei as a whole-cell biocatalyst in chitin bioconversion.

Genes in order:

HFX_RS15565 (ugpC), 1-1131 (-): transporter, TC 3.A.1.1.16
HFX_RS15570, 1301-2527 (+): aminotransferase class V-fold PLP-dependent enzyme
HFX_RS15575, 2577-3284 (+): CAZyme, CE14
HFX_RS15580, 3331-3705 (+): reactive intermediate/imine deaminase
HFX_RS15585 (nagZ), 3803-5395 (-): CAZyme, GH3
HFX_RS15590, 5492-6403 (-): transporter, TC 3.A.1.1.41
HFX_RS15595, 6405-7382 (-): transporter, TC 3.A.1.1.7
HFX_RS15600, 7534-8850 (-): signal transduction protein, SBP_bac_1
HFX_RS15605 (dgoD), 9002-10153 (+): galactonate dehydratase
HFX_RS15610, 10220-10963 (+): transcription factor, HTH_5,DBD-SUPERFAMILY + 0040266
HFX_RS15615, 10982-12052 (-): glucose 1-dehydrogenase
HFX_RS19805, 12032-12235 (+): hypothetical protein
HFX_RS15620, 12379-13797 (-): CAZyme, CBM5 + GH18
HFX_RS15625, 13852-15294 (-): CAZyme, CBM5
HFX_RS15630, 15291-17003 (-): CAZyme, CBM5 + GH18
HFX_RS15635, 17302-18924 (-): CAZyme, CBM5 + GH18